ModelSEED biochemistry: compounds

(2S,6)-dimethylheptanoyl-CoA (cpd41520): formula C30H48N7O17P3S, charge -4; SMILES CC(C)CCC[C@H](C)C(=O)SCCNC(=O)CCNC(=O)[C@H](O)C(C)(C)COP(=O)([O-])OP(=O)([O-])OC[C@H]1O[C@@H](n2cnc3c(N)ncnc32)[C@H](O)[C@@H]1OP(=O)([O-])[O-]; InChIKey GPXWBKWDXPBLKS-WDMCVEARSA-J; synonyms (2S)-2,6-dimethylheptanoyl-coenzyme A(4-); ChEBI 86983; reaction: (2R,6)-dimethylheptanoyl-CoA <=> (2S,6)-dimethylheptanoyl-CoA (rxn52338)
a 1-acyl-2-[(7Z)-hexadecenoyl]-glycerolipid (cpd41521): formula C20H34O5R2, charge 0; SMILES *OC[C@@H](COC(*)=O)OC(=O)CCCCC/C=C\CCCCCCCC; ChEBI 87000; reaction: O2 + 2 H+ + 1-acyl-2-palmitoyl-glycerolipids + 2 reduced [2Fe-2S]-[ferredoxin] <=> 2 H2O + a 1-acyl-2-[(7Z)-hexadecenoyl]-glycerolipid + 2 oxidized [2Fe-2S]-[ferredoxin] (rxn52341)
a 1-acyl-2-[(3E)-hexadec-3-enoyl]-glycerolipid (cpd41522): formula C20H34O5R2, charge 0; SMILES *OC[C@@H](COC(*)=O)OC(=O)C/C=C/CCCCCCCCCCCC; ChEBI 87002; reaction: O2 + 2 H+ + 1-acyl-2-palmitoyl-glycerolipids + 2 reduced [2Fe-2S]-[ferredoxin] <=> 2 H2O + a 1-acyl-2-[(3E)-hexadec-3-enoyl]-glycerolipid + 2 oxidized [2Fe-2S]-[ferredoxin] (rxn52342)
lipid IIB (cpd41523): formula C89H167N3O27P2, charge -2; SMILES CCCCCCCCCCCCCCCC(=O)O[C@H](CCCCCCCCCCC)CC(=O)N[C@H]1[C@@H](OP(=O)([O-])O[C@H]2OC[C@H]([NH3+])[C@H](O)[C@H]2O)O[C@H](CO[C@@H]2O[C@H](CO)[C@@H](OP(=O)([O-])[O-])[C@H](OC(=O)C[C@H](O)CCCCCCCCCCC)[C@H]2NC(=O)C[C@H](O)CCCCCCCCCCC)[C@@H](O)[C@@H]1OC(=O)C[C@H](O)CCCCCCCCCCC; InChIKey KQPSNVBCBKBYRA-MVRMDACESA-L; synonyms 4-azaniumyl-4-deoxy-beta-L-arabinopyranosyl 2-deoxy-6-O-(2-deoxy-3-O-[(3R)-3-hydroxytetradecanoyl]-2-{[(3R)-3-hydroxytetradecanoyl]amino}-4-O-phosphonato-beta-D-glucopyranosyl)-3-O-[(3R)-3-hydroxytetradecanoyl]-2-{[(3R)-3-(hexadecanoyloxy)tetradecanoyl]amino}-alpha-D-glucopyranosyl phosphate; ChEBI 87058; reaction: CPD-17523 + lipid IIA <=> a 2-acyl-sn-glycero-3-phosphocholine + lipid IIB (rxn52362)
N-acetyl-beta-D-glucosaminyl-(1->3)-N-acetyl-alpha-D-galactosaminyl-L-serine residue (cpd41524): formula C19H32N3O12R2, charge 1; SMILES *[NH2+][C@@H](CO[C@H]1O[C@H](CO)[C@H](O)[C@H](O[C@@H]2O[C@H](CO)[C@@H](O)[C@H](O)[C@H]2NC(C)=O)[C@H]1NC(C)=O)C(*)=O; ChEBI 87079
N-acetyl-beta-D-glucosaminyl-(1->3)-N-acetyl-alpha-D-galactosaminyl-L-threonine residue (cpd41525): formula C20H34N3O12R2, charge 1; SMILES *[NH2+][C@H](C(*)=O)[C@@H](C)O[C@H]1O[C@H](CO)[C@H](O)[C@H](O[C@@H]2O[C@H](CO)[C@@H](O)[C@H](O)[C@H]2NC(C)=O)[C@H]1NC(C)=O; ChEBI 87080
4-methylpent-2-enoyl-CoA (cpd41526): formula C27H40N7O17P3S, charge -4; SMILES CC(C)C=CC(=O)SCCNC(=O)CCNC(=O)[C@H](O)C(C)(C)COP(=O)([O-])OP(=O)([O-])OC[C@H]1O[C@@H](n2cnc3c(N)ncnc32)[C@H](O)[C@@H]1OP(=O)([O-])[O-]; InChIKey GJLUGLKKLPHWPU-HDRQGHTBSA-J; ChEBI 87120; reaction: (R)-2-hydroxyisocaproyl-CoA <=> H2O + 4-methylpent-2-enoyl-CoA (rxn52370)
tulipalin B (cpd41527): formula C5H6O3, charge 0; SMILES C=C1C(=O)OC[C@@H]1O; InChIKey BFLSLERVRLOFCX-BYPYZUCNSA-N; synonyms (+)-Tulipalin B; (4R)-4-hydroxy-3-methylideneoxolan-2-one; 2-methylene-3-hydroxy-gamma-butyrolactone; alpha-methylene-beta-hydroxy-gamma-butyrolactone; ChEBI 87123; reaction: 6-O-[(3S)-3,4-dihydroxy-2-methylenebutanoyl]-D-glucose => D-Glucose + tulipalin B (rxn50848)
S-sulfo-L-cysteine residue (cpd41528): formula C3H5NO4R2S2, charge 0; SMILES *[NH2+][C@@H](CSS(=O)(=O)[O-])C(*)=O; synonyms a [SoxY protein]-L-cysteine-S-sulfate; MetaCyc SoxZY-Cysteine-Sulfate; ChEBI 87169
2-thiouridine 5'-phosphate residue (cpd41529): formula C9H10N2O7PR2S, charge -1; SMILES *O[C@H]1[C@@H](O)[C@H](n2ccc(=O)[nH]c2=S)O[C@@H]1COP(*)(=O)[O-]; ChEBI 87170
5-taurinomethyl-2-thiouridine 5'-phosphate residue (cpd41530): formula C12H17N3O10PR2S2, charge -1; SMILES *O[C@H]1[C@@H](O)[C@H](n2cc(C[NH2+]CCS(=O)(=O)[O-])c(=O)[nH]c2=S)O[C@@H]1COP(*)(=O)[O-]; ChEBI 87171
5-taurinomethyluridine 5'-phosphate residue (cpd41531): formula C12H17N3O11PR2S, charge -1; SMILES *O[C@H]1[C@@H](O)[C@H](n2cc(C[NH2+]CCS(=O)(=O)[O-])c(=O)[nH]c2=O)O[C@@H]1COP(*)(=O)[O-]; ChEBI 87172
N-terminal 5-oxo-L-proline residue (cpd41532): formula C5H6NO2R, charge 0; SMILES *C(=O)[C@@H]1CCC(=O)N1; ChEBI 87215
17beta-hydroxy-5beta-androst-1-en-3-one (cpd41533): formula C19H28O2, charge 0; SMILES C[C@]12C=CC(=O)C[C@H]1CC[C@@H]1[C@@H]2CC[C@]2(C)[C@@H](O)CC[C@@H]12; InChIKey OKJCFMUGMSVJBG-MISPCMORSA-N; synonyms (5beta,17beta)-17-hydroxyandrost-1-en-3-one; ChEBI 87331; reaction: NADPH + H+ + Boldenone <=> NADP + 17beta-hydroxy-5beta-androst-1-en-3-one (rxn52400)
17beta-hydroxy-5beta-estran-3-one (cpd41534): formula C18H28O2, charge 0; SMILES C[C@]12CC[C@H]3[C@@H](CC[C@@H]4CC(=O)CC[C@@H]43)[C@@H]1CC[C@@H]2O; InChIKey RHVBIEJVJWNXBU-XZVKZCCLSA-N; synonyms (5beta,17beta)-17-hydroxyestran-3-one; 17beta-hydroxy-19-nor-5beta-androstan-3-one; ChEBI 87333; reaction: NADPH + H+ + Nandrolone <=> NADP + 17beta-hydroxy-5beta-estran-3-one (rxn52401)
pentyl acetate (cpd41535): formula C7H14O2, charge 0; SMILES CCCCCOC(C)=O; InChIKey PGMYKACGEOXYJE-UHFFFAOYSA-N; synonyms Amyl acetic ester; amyl acetate; ChEBI 87362; reaction: NADPH + O2 + H+ + 2-Heptanone => H2O + NADP + pentyl acetate (rxn53771)
pentyl propanoate (cpd41536): formula C8H16O2, charge 0; SMILES CCCCCOC(=O)CC; InChIKey TWSRVQVEYJNFKQ-UHFFFAOYSA-N; synonyms amyl propionate; n-pentyl propionate; propionic acid pentyl ester; ChEBI 87373; reaction: NADPH + O2 + H+ + 3-Octanone => H2O + NADP + pentyl propanoate (rxn53772)
1alpha,2beta,25-trihydroxycholecalciferol (cpd41538): formula C27H44O4, charge 0; SMILES C=C1/C(=C\C=C2/CCC[C@]3(C)[C@@H]([C@H](C)CCCC(C)(C)O)CC[C@@H]23)C[C@@H](O)[C@@H](O)[C@@H]1O; InChIKey JGIYYEHLYUOKSD-FQKVRLMOSA-N; synonyms (1R,2R,3R,5Z,7E)-9,10-secocholesta-5,7,10-triene-1,2,3,25-tetrol; 1alpha,2beta,25(OH)3D3; 1alpha,2beta,25-(OH)3 cholecalciferol; 1alpha,2beta,25-(OH)3 vitamin D3; ChEBI 87395; reaction: 1alpha,25-dihydroxy-2beta-(1,3-dihydroxypropoxy)-cholecalciferol => 3-Hydroxypropanal + 1alpha,2beta,25-trihydroxycholecalciferol (rxn55363)
11-cis-retinoate (cpd41541): formula C20H27O2, charge -1; SMILES CC1=C(/C=C/C(C)=C/C=C\C(C)=C\C(=O)[O-])C(C)(C)CCC1; InChIKey SHGAZHPCJJPHSC-JPXMXQIXSA-M; synonyms (2E,4Z,6E,8E)-3,7-dimethyl-9-(2,6,6-trimethylcyclohex-1-en-1-yl)nona-2,4,6,8-tetraenoate; ChEBI 87435; reaction: H2O + NAD + 11-cis-Retinal => NADH + 2 H+ + 11-cis-retinoate (rxn52407)
prenyl-FMNH2 (cpd41543): formula C22H29N4O9P, charge -2; SMILES Cc1cc2c3c(c1C)C(C)(C)CCN3C1C(=O)NC(=O)N=C1N2C[C@H](O)[C@H](O)[C@H](O)COP(=O)([O-])[O-]; InChIKey LPYXQZQRAPEQHK-YWGCOLQPSA-L; synonyms 1-deoxy-5-O-phosphonato-1-(3,3,4,5-tetramethyl-9,11-dioxo-2,3,9,10,11,11a-hexahydro-1H,7H-quinolino[1,8-fg]pteridin-7-yl)-D-ribitol; prFMNH2; ChEBI 87467; reaction: FMNH2 + DMAP <=> Phosphate + prenyl-FMNH2 (rxn50716)
(25R)-7alpha,26-dihydroxycholest-4-en-3-one (cpd41544): formula C27H44O3, charge 0; SMILES C[C@@H](CO)CCC[C@@H](C)[C@H]1CC[C@H]2[C@@H]3[C@H](O)C=C4CC(=O)CC[C@]4(C)[C@H]3CC[C@]12C; InChIKey OTCNDCXDJPKZCT-OICBIKJFSA-N; synonyms (7alpha,25R)-7,26-dihydroxycholest-4-en-3-one; ChEBI 87476; reaction: NAD + 7alpha,27-Dihydroxycholesterol <=> NADH + H+ + (25R)-7alpha,26-dihydroxycholest-4-en-3-one (rxn52414)
hexyl octanoate (cpd41545): formula C14H28O2, charge 0; SMILES CCCCCCCC(=O)OCCCCCC; InChIKey PBGWNXWNCSSXCO-UHFFFAOYSA-N; synonyms Hexyl caprylate; Hexyl octylate; ChEBI 87490; reaction: Octanoyl-CoA + hexanol <=> CoA + hexyl octanoate (rxn55884)
3beta-sulfooxy-16alpha-hydroxy-androst-5-en-17-one (cpd41547): formula C19H27O6S, charge -1; SMILES C[C@]12CC[C@H](OS(=O)(=O)[O-])CC1=CC[C@@H]1[C@@H]2CC[C@]2(C)C(=O)[C@H](O)C[C@@H]12; InChIKey ALBNSVAJDFJRKQ-DNKQKWOHSA-M; synonyms (3beta)-16alpha-hydroxy-17-oxoandrost-5-en-3-yl sulfate; (3beta,16alpha)-16-hydroxy-17-oxoandrost-5-en-3-yl sulfate; 16a-hydroxy DHEA 3-sulfate; 16alpha-hydroxy-17-oxoandrost-5-en-3beta-yl sulfate; 16alpha-hydroxy-DHEA 3-sulfate; 16alpha-hydroxydehydroepiandrosterone 3-sulfate; ChEBI 87538; reaction: O2 + Dehydroepiandrosterone sulfate + reduced [NADPH--hemoprotein reductase] <=> H2O + H+ + 3beta-sulfooxy-16alpha-hydroxy-androst-5-en-17-one + oxidized [NADPH--hemoprotein reductase] (rxn52424)
6beta-hydroxyandrost-4-ene-3,17-dione (cpd41549): formula C19H26O3, charge 0; SMILES C[C@]12CCC(=O)C=C1[C@H](O)C[C@@H]1[C@@H]2CC[C@]2(C)C(=O)CC[C@@H]12; InChIKey WVAMBAWFDOYFOD-DQXCSHPPSA-N; synonyms 6beta-hydroxy-4-androstene-3,17-dione; 6beta-hydroxyandrostenedione; ChEBI 87571; reaction: O2 + Androstenedione + reduced [NADPH--hemoprotein reductase] <=> H2O + H+ + 6beta-hydroxyandrost-4-ene-3,17-dione + oxidized [NADPH--hemoprotein reductase] (rxn52431)
15alpha-hydroxy-17beta-estradiol (cpd41550): formula C18H24O3, charge 0; SMILES C[C@]12CC[C@@H]3c4ccc(O)cc4CC[C@H]3[C@@H]1[C@@H](O)C[C@@H]2O; InChIKey QVQMPLATUBCZMQ-GVLSGGHMSA-N; synonyms (15alpha,17beta)-estra-1(10),2,4-triene-3,15,17-triol; 15alpha-Hydroxyestradiol; 3,15alpha,17beta-trihydroxyestra-1,3,5(10)-triene; Estra-1,3,5(10)-triene-3,15alpha,17-triol; Estra-1,3,5(10)-triene-3,15alpha,17beta-triol; estra-1(10),2,4-triene-3,15alpha,17beta-triol; estra-1,3,5(10)-triene-3,15alpha,17beta-triol; ChEBI 87593; reaction: O2 + Estradiol + reduced [NADPH--hemoprotein reductase] <=> H2O + H+ + 15alpha-hydroxy-17beta-estradiol + oxidized [NADPH--hemoprotein reductase] (rxn52433)
7alpha-hydroxy-17beta-estradiol (cpd41551): formula C18H24O3, charge 0; SMILES C[C@]12CC[C@@H]3c4ccc(O)cc4C[C@@H](O)[C@H]3[C@@H]1CC[C@@H]2O; InChIKey CQPNIWHVQNCXHA-HTPGKPQGSA-N; synonyms (7alpha,17beta)-estra-1(10),2,4-triene-3,7,17-triol; (7alpha,17beta)-estra-1,3,5(10)-trien-3,7,17-triol; 7alpha-hydroxy-beta-estradiol; 7alpha-hydroxyestradiol-17beta; Estra-1,3,5(10)-triene-3,7,17-triol; NSC 89844; estra-1(10),2,4-triene-3,7alpha,17beta-triol; estra-1,3,5(10)-triene-3,7alpha,17beta-triol; ChEBI 87598; reaction: O2 + Estradiol + reduced [NADPH--hemoprotein reductase] <=> H2O + H+ + 7alpha-hydroxy-17beta-estradiol + oxidized [NADPH--hemoprotein reductase] (rxn52436)
6alpha-hydroxyestrone (cpd41553): formula C18H22O3, charge 0; SMILES C[C@]12CC[C@@H]3c4ccc(O)cc4[C@@H](O)C[C@H]3[C@@H]1CCC2=O; InChIKey HTORTGVWUGQTHQ-WUAUYOTNSA-N; synonyms (6alpha)-3,6-dihydroxyestra-1,3,5(10)-trien-17-one; 3,6alpha-dihydroxy-estra-1,3,5(10)-trien-17-one; 3,6alpha-dihydroxyestra-1,3,5(10)-trien-17-one; ChEBI 87605; reaction: O2 + Estrone + reduced [NADPH--hemoprotein reductase] <=> H2O + H+ + 6alpha-hydroxyestrone + oxidized [NADPH--hemoprotein reductase] (rxn52441)
15alpha-hydroxyestrone (cpd41554): formula C18H22O3, charge 0; SMILES C[C@]12CC[C@@H]3c4ccc(O)cc4CC[C@H]3[C@@H]1[C@@H](O)CC2=O; InChIKey FDFNTZDUOBCJMD-DMHIMHRUSA-N; synonyms (15alpha)-3,15-dihydroxyestra-1,3,5(10)-trien-17-one; 15alpha-hydroxyoestrone; 3,15alpha-dihydroxyestra-1,3,5(10)-trien-17-one; ChEBI 87618; reaction: O2 + Estrone + reduced [NADPH--hemoprotein reductase] <=> H2O + H+ + 15alpha-hydroxyestrone + oxidized [NADPH--hemoprotein reductase] (rxn52442)
6beta-hydroxyestrone (cpd41556): formula C18H22O3, charge 0; SMILES C[C@]12CC[C@@H]3c4ccc(O)cc4[C@H](O)C[C@H]3[C@@H]1CCC2=O; InChIKey HTORTGVWUGQTHQ-UHOVARLQSA-N; synonyms (6beta)-3,6-dihydroxyestra-1,3,5(10)-trien-17-one; 3,6beta-dihydroxy-estra-1,3,5(10)-trien-17-one; ChEBI 87626; reaction: O2 + Estrone + reduced [NADPH--hemoprotein reductase] <=> H2O + H+ + 6beta-hydroxyestrone + oxidized [NADPH--hemoprotein reductase] (rxn52449)
a hexanoate ester (cpd41558): formula C6H11O2R, charge 0; SMILES *OC(=O)CCCCC; synonyms caproate ester; caproate esters; hexanoate esters; ChEBI 87656; reaction: H2O + a hexanoate ester <=> Alcohol + H+ + Hexanoate (rxn52452)
an octanoate ester (cpd41559): formula C8H15O2R, charge 0; SMILES *OC(=O)CCCCCCC; synonyms caprylate ester; caprylate esters; octanoate esters; octanoic acid ester; octanoic acid esters; ChEBI 87657; reaction: H2O + an octanoate ester <=> Alcohol + H+ + octanoate (rxn52453)